# 80S_cytosolic_ribosome
Type: complex
Organism: Homo sapiens
Identifier: SIGNOR-C455
Members: messenger RNA, 40S cytosolic small ribosomal subunit, 60S cytosolic large ribosomal subunit

Curated causal relations that act on it:
- EEF1A:GTP:aa-tRNA (complex: GTP, alpha-aminoacyl-tRNA, EEF1A1) up-regulates the activity of 80S_cytosolic_ribosome (complex) by binding.
  Evidence (PMID 20025795; Homo sapiens): The work cycle during which a new amino acid is added to the growing polypeptide chain, referred to as elongation cycle, is a repetitive multistep process encompassing aminoacyl-tRNA (aa-tRNA) selection, peptide bond formation, and mRNA–tRNA translocation (Fig. 1). In the initial binding state, referred to as A/T state, this aa-tRNA is in a ternary complex with the GTPase EF-Tu (eEF1A in eukaryotes) and GTP. When a Watson–Crick codon–anticodon match is recognized by the ribosome, a signal is transmitted to EF-Tu that triggers GTP hydrolysis and thereby causes the dissociation of EF-Tu from the ribosome. The subsequent accommodation of the 3′ acceptor arm of the tRNA in the PTC of the large subunit leads to a rapid peptide bond transfer
- EEF2 (Elongation factor 2) up-regulates the activity of 80S_cytosolic_ribosome (complex) by binding.
  Evidence (PMID 14709557; Homo sapiens): In mammalian cells, peptide chain elongation requires two main elongation factors, eEF1A and eEF2. The latter mediates the translocation step of elongation in which the ribosome moves by the equivalent of one codon relative to the mRNA, and the peptidyl-tRNA shifts from the A- into the P-site on the ribosomend eEF2.
- Ribosome-associated complex (complex: DNAJC2, HSPA14) up-regulates the activity of 80S_cytosolic_ribosome (complex) by binding.
  Evidence (PMID 16002468; Homo sapiens): The chaperones MPP11 and Hsp70L1 form the mammalian ribosome-associated complex. Here, we report that MPP11 is localized to the cytosol and associates with ribosomes. Purification of MPP11 revealed that it forms a stable complex with Hsp70L1, a distantly related homolog of Ssz1p.
- ABCE1 (ATP-binding cassette sub-family E member 1) destabilizes 80S_cytosolic_ribosome (complex) by binding.
  Evidence (PMID 28368393; Homo sapiens): The essential ATP-binding cassette protein ABCE1 splits 80S ribosomes into 60S and 40S subunits after canonical termination or quality-control-based mRNA surveillance processes. Compared to the pre-splitting state, we observe repositioning of ABCE1's iron-sulfur cluster domain, which rotates 150° into a binding pocket on the 40S subunit. This repositioning explains a newly observed anti-association activity of ABCE1. Notably, the movement implies a collision with A-site factors, thus explaining the splitting mechanism.
- Pelota-HBS1L ribosome dissociation complex (complex: ABCE1, HBS1L, PELO) destabilizes 80S_cytosolic_ribosome (complex) by binding.
  Evidence (PMID 21448132; Homo sapiens): No-go decay (NGD) and non-stop decay (NSD) are eukaryotic surveillance mechanisms that target mRNAs on which elongation complexes (ECs) are stalled by, for example, stable secondary structures (NGD) or due to the absence of a stop codon (NSD). Two interacting proteins Dom34(yeast)/Pelota(mammals) and Hbs1, which are paralogues of eRF1 and eRF3, are implicated in these processes. Dom34/Hbs1 were shown to promote dissociation of stalled ECs and release of intact peptidyl-tRNA. ABCE1/Pelota/Hbs1 also dissociated vacant 80S ribosomes, which stimulated 48S complex formation, suggesting that Pelota/Hbs1 have an additional role outside of NGD.
- Translation release factor ERF1-ERF3 (complex: GTP, GSPT1, ETF1) down-regulates the activity of 80S_cytosolic_ribosome (complex) by binding.
  Evidence (PMID 28368393; Homo sapiens): The essential ATP-binding cassette protein ABCE1 splits 80S ribosomes into 60S and 40S subunits after canonical termination or quality-control-based mRNA surveillance processes. Compared to the pre-splitting state, we observe repositioning of ABCE1's iron-sulfur cluster domain, which rotates 150° into a binding pocket on the 40S subunit. This repositioning explains a newly observed anti-association activity of ABCE1. Notably, the movement implies a collision with A-site factors, thus explaining the splitting mechanism.
- 40S cytosolic small ribosomal subunit (complex: RPS17, RPSA, RPS2, RPS4Y1, RPS3, RPS12, RPS19, RPS27, RPS9, RPS5, RPS10, RPS20, RPS3A, RPS7, RPS8, RPS15A, RPS16, RPS14, RPS23, RPS18, RPS29, RPS13, RPS11, RPS4X, RPS6, RPS15, RPS24, RPS25, RPS26, RPS28, FAU, RPS27A, RPS21, RPS27L, RPS4Y2) is a component of 80S_cytosolic_ribosome (complex).
  Evidence (PMID 35489072; Homo sapiens): In eukaryotes, mRNA is recruited to the 43S pre-initiation complex (43S PIC), which consists of the 40S ribosomal subunit, translation initiation factors eIF1, eIF1A, eIF3, eIF5, and a ternary complex (TC) composed of eIF2, GTP and Met-tRNAiMet. 43S PIC binds to the 5′ end of the mRNA and scans along the 5′ untranslated region (5′UTR) in the 3′ direction to find the start codon (AUG) within the context of an optimal Kozak sequence. Start codon recognition stabilizes the 48S initiation complex (48S IC), initiates dissociation of eIF1, eIF1A, eIF2 and eIF5, and promotes recruitment of the 60S ribosomal subunit to form 80S IC ready to enter the elongation cycle of protein synthesis.
- 60S cytosolic large ribosomal subunit (complex: RPLP1, RPLP2, RPLP0, RPL35A, RPL7, RPL17, RPL13, RPL10, RPL12, RPL9, RPL22, RPL4, RPL3, RPL13A, RPL35, RPL27A, RPL5, RPL21, RPL28, RPL29, RPL34, RPL14, RPL26, RPL15, RPL27, RPL37A, RPL37, RPL7A, RPL23A, RPL23, RPL30, RPL39, RPL31, RPL10A, RPL32, RPL11, RPL8, RPL41, UBA52, RPL38, RPL24, RPL36A, RPL19, RPL18A, RPL6, RPL18, RPL22L1, RPL3L, RPL36AL, RPL39L, RPL10L, RPL26L1, RPL36) is a component of 80S_cytosolic_ribosome (complex).
  Evidence (PMID 35489072; Homo sapiens): In eukaryotes, mRNA is recruited to the 43S pre-initiation complex (43S PIC), which consists of the 40S ribosomal subunit, translation initiation factors eIF1, eIF1A, eIF3, eIF5, and a ternary complex (TC) composed of eIF2, GTP and Met-tRNAiMet. 43S PIC binds to the 5′ end of the mRNA and scans along the 5′ untranslated region (5′UTR) in the 3′ direction to find the start codon (AUG) within the context of an optimal Kozak sequence. Start codon recognition stabilizes the 48S initiation complex (48S IC), initiates dissociation of eIF1, eIF1A, eIF2 and eIF5, and promotes recruitment of the 60S ribosomal subunit to form 80S IC ready to enter the elongation cycle of protein synthesis.
- messenger RNA (small molecule) is a component of 80S_cytosolic_ribosome (complex).
  Evidence (PMID 35489072; Homo sapiens): In eukaryotes, mRNA is recruited to the 43S pre-initiation complex (43S PIC), which consists of the 40S ribosomal subunit, translation initiation factors eIF1, eIF1A, eIF3, eIF5, and a ternary complex (TC) composed of eIF2, GTP and Met-tRNAiMet. 43S PIC binds to the 5′ end of the mRNA and scans along the 5′ untranslated region (5′UTR) in the 3′ direction to find the start codon (AUG) within the context of an optimal Kozak sequence. Start codon recognition stabilizes the 48S initiation complex (48S IC), initiates dissociation of eIF1, eIF1A, eIF2 and eIF5, and promotes recruitment of the 60S ribosomal subunit to form 80S IC ready to enter the elongation cycle of protein synthesis.